ZDB-PUB-130201-7
GO-CAM causal activity model. Organism: Danio rerio.
Gene products: psen1

Activities:
1. activity of psen1 [PMID 23345232]
   is causally upstream of or within canonical Wnt signaling pathway [PMID 23345232]